Magix: innate immunity interactions
Curated in InnateDB. Organism: Mus musculus.

- Stat4 interacts with Magix (transcriptional regulation; Magix dna). chromatin immunoprecipitation array, CD4-positive helper T cell, PMID 19710469